(Gal)2 (Glc)1 (LAraf)2 (Neu5Ac)1 (Cer)1
KEGG glycan G05222

## Properties
- Mass: 1041.9 (Cer)
- Composition: (Gal)2 (Glc)1 (LAraf)2 (Neu5Ac)1 (Cer)1

## Cross-references
- CCSD
- GlyTouCan: G58630YM
- JCGGDB: JCGG-STR002132
